Organism: Yersinia pseudotuberculosis serotype I (strain IP32953)

Member: Bifunctional protein GlmU, gene glmU (YPTB3965), UniProt Q663R0, EC 2.7.7.23, 2.3.1.157
  alpha-D-glucosamine 1-phosphate + acetyl-CoA = N-acetyl-alpha-D-glucosamine 1-phosphate + CoA + H(+) [RHEA:13725]
  N-acetyl-alpha-D-glucosamine 1-phosphate + UTP + H(+) = UDP-N-acetyl-alpha-D-glucosamine + diphosphate [RHEA:13509]
  Cofactors: Mg(2+)
  Location: Cytoplasm
  Evidence for the pathway: by sequence model

Pathway: LPS lipid A biosynthesis (bacterial outer membrane biogenesis) in Yersinia pseudotuberculosis serotype I (strain IP32953).
